serine incorporator 5
KEGG ortholog K25655
Symbol: SERINC5

## Pathways
* Viral life cycle - HIV-1 (map03250)

## Functional classification
* KEGG Orthology (KO) > Brite Hierarchies > Protein families: genetic information processing > Membrane trafficking
* Membrane trafficking > Endocytosis > Clathrin-mediated endocytosis > Others

## Genes in model organisms
* Homo sapiens (human): SERINC5
* Mus musculus (house mouse): Serinc5
* Rattus norvegicus (rat): Serinc5
* Danio rerio (zebrafish): serinc5

## Cross-references
* TC: 9.A.29.3

## References
* Usami Y et al. SERINC3 and SERINC5 restrict HIV-1 infectivity and are counteracted by Nef. Nature 526:218-23 (2015) doi:10.1038/nature15400
